Data on one enzyme class from the literature (BRENDA)
Reaction: oxidative cleavage of xyloglucan, cleaving at any position along the beta-glucan backbone, oxidizing at C1 or C4 of D-glucose

Substrates and products:
- LPMO9H is able to target polysaccharides differing from cellulose by their linkage types, glycosidic composition or the presence of sidechains. Isoform LPMO9H catalyzes C4 oxidative cleavage of mixed-linkage glucans, and mixed C1/C4 oxidative cleavage of glucomannan and xyloglucan. Gem-diols and ketones are produced at the non-reducing end, while aldonic acids are produced at the reducing extremity of the products; Podospora anserina, Podospora anserina DSM 980 [Fanuel 2017]
- enzyme acts both on cellulose and on noncellulose beta-glucans, including cellodextrins and xyloglucan; Neurospora crassa, Neurospora crassa DSM 1257 [Borisova 2015]
- enzyme catalyzes mixed C1/C4 oxidative cleavage of cellulose, reactions of EC 1.14.99.54 and EC1.14.99.56, and xyloglucan, but is inactive toward other (1,4)-linked beta-glucans or chitin and cellooligosaccharides with a degree of polymerization DP 3-6. It shows broad specificity on xyloglucan, cleaving any glycosidic bond in the beta-glucan main chain, regardless of xylosyl substitutions. When incubated with a mixture of xyloglucan and cellulose, LPMO9A efficiently attacks the xyloglucan, whereas cellulose conversion is inhibited. no substrates: xyloglucan-heptamer, birchwood xylan, wheat arabinoxylan, konjac glucomannan, ivory nut mannan, beta-glucan from barley, lichenan from Icelandic moss, starch, and spruce galactoglucomannan; Fusarium graminearum [Nekiunaite 2016]
- enzyme cleaves cellulose, xyloglucan, mixed-linkage glucan and glucomannan. Oligosaccharides are cleaved using a C4-oxidizing mechanism, reaction of EC 1.14.99.56, whereas polysaccharides are cleaved with both C1- and C4-oxidizing mechanisms in varying proportions, reactions of EC 1.14.99.54 and EC 1.14.99.56; Panus similis [Simmons 2017]
- enzyme particularly acts on the glucose backbone of xyloglucan, accepting various substitutions (xylose, galactose) in almost all positions. It requires short stretches of contiguous (1->4)-beta-linked glucose units for activity. No substrates: (1->4)-beta-D-xylan, (1->4)-alpha-D-polygalacturonan, (1->4)-beta-D-mannan, (1->4)-beta-D-galactan, yeast beta-D-glucan, callose, and arabinoxylan; Neurospora crassa [Agger 2014]
- enzyme produces C4-oxidized products from cellulose with no evidence of C1 oxidation; Aspergillus oryzae [Frandsen 2021]
- enzyme produces C4-oxidized products from cellulose with no evidence of C1 oxidation, cf. EC 1.14.99.56; Phanerodontia chrysosporium, Schizophyllum commune, Armillaria gallica, Phanerochaete carnosa, Panus similis [Frandsen 2021]
- enzyme produces C4-oxidized products from cellulose with no evidence of C1 oxidation, cgf. EC 1.14.99.56; Bjerkandera adusta [Frandsen 2021]
- inactive on shorter cellooligosaccharides, such as cellopentaose and cellohexaose, and on arabinoxylan, ivory nut mannan, wheat arabinoxylan, oat spelt xylan, beech wood xylan, and birchwood xylan or mixed linked beta-glucan. Presence of an electron donor is required; Gloeophyllum trabeum, Gloeophyllum trabeum NBRC 6430 [Kojima 2016]
- isoform LpmoA-2 has broad specificity, cleaving at any position along the beta-glucan backbone of xyloglucan, regardless of substitutions. Inactive on shorter cello-oligosaccharides, such as cellopentaose and cellohexaose, and on arabinoxylan; Gloeophyllum trabeum [Kojima 2016]
- no substrate: xylan, starch, laminarin, chitin. cleavage of cleavage of hemicelluloses and phosphoric acid swollen cellulose C uses both C1- and C4-oxidizing mechanisms; Achaetomiella virescens [Simmons 2017]
- products released contain a C4 gemdiol/keto group at the nonreducing end. Hydroquinone, ascorbic acid, and catechin serve equally well as reductant. No substrates: mannohexaose, xylopentaose, xylohexaose, chitopentaose, and maltodextrin; Neurospora crassa, Neurospora crassa DSM 1257 [Isaksen 2014]
- substrate binding has a substantial effect on the chemical shifts of residues His1, Ala80, His83 and His155; Neurospora crassa, Neurospora crassa DSM 1257 [Courtade 2016b]
- avicel + ascorbate + O2 -> oligosaccharides + dehydroascorbate + H2O (product: products display a degree of polymerization of DP2 and DP3); Neurospora crassa, Neurospora crassa DSM 1257 [Isaksen 2014]
- barely beta-glucan + ascorbate + O2 -> ? + dehydroascorbate + H2O (product: dominance of products increasing by three sugars in size, i.e., DP4, DP7, DP10, DP13, and so forth); Neurospora crassa [Agger 2014]
- barley mixed-linkage beta-glucan + ascorbate + O2 -> ? + dehydroascorbate + H2O (product: most abundant products show a degree of polymerization of 2-4); Podospora anserina, Podospora anserina DSM 980 [Fanuel 2017]
- beta-glucan + ascorbate + O2 -> ? + dehydroascorbate + H2O; Neurospora crassa, Neurospora crassa DSM 1257 [Borisova 2015]
- carboxymethyl cellulose + dithiothreitol + O2 -> carboxymethyl cellooligosaccharides + dithiothreitol disulfide + H2O; Gloeophyllum trabeum [Kojima 2016]
- carboxymethyl cellulose + dithiothreitol + O2 -> carboxymethyl cellooligosaccharides + dithiothreitol disulfide + H2O (reaction is slower with electron donor dithiothreitol than with ascorbate. Reaction is 5- to 10fold slower with carboxymethyl cellulose than with xyloglucan); Gloeophyllum trabeum, Gloeophyllum trabeum NBRC 6430 [Kojima 2016]
- cello-oligosaccharides + ascorbate + O2 -> ? + dehydroascorbate + H2O (with a degree of polymerization of 5 and 7); Neurospora crassa, Neurospora crassa DSM 1257 [Borisova 2015]
- cellohexaose + hydroquinone + O2 -> oxidized cellobiose + oxidized cellotriose + benzoquinone + H2O (product: cellohexaose yields both DP2 and DP3 oxidized species); Neurospora crassa, Neurospora crassa DSM 1257 [Isaksen 2014]
- cellopentaose + hydroquinone + O2 -> oxidized cellobiose + oxidized cellotriose + benzoquinone + H2O; Neurospora crassa, Neurospora crassa DSM 1257 [Isaksen 2014]
- cellulose + ascorbate + O2 -> cellooligosaccharides + dehydroascorbate + H2O (product: cleavage generates singly and doubly oxidized products at the C1 and/or C4 positions); Podospora anserina, Podospora anserina DSM 980 [Fanuel 2017]
- cellulose + dithiothreitol + O2 -> oligosaccharides + dithiothreitol disulfide + H2O; Gloeophyllum trabeum [Kojima 2016]
- cellulose hexasaccharide + acceptor + O2 -> ? + reduced acceptor + H2O; Neurospora crassa, Neurospora crassa DSM 1257 [Courtade 2016b]
- glucomannan + ascorbate + O2 -> ? + dehydroascorbate + H2O; Achaetomiella virescens [Simmons 2017]
- glucomannan + ascorbate + O2 -> ? + dehydroascorbate + H2O (product: release of clusters of products up to at least a degree of polymersation DP15, each cluster containing the keto-, gemdiol and native form of hexose oligosaccharides and acetylated species); Neurospora crassa [Agger 2014]
- glucomannan + ascorbate + O2 -> cellooligosaccharides + dehydroascorbate + H2O; Gloeophyllum trabeum, Gloeophyllum trabeum NBRC 6430 [Kojima 2016]
- glucomannan + dithiothreitol + O2 -> cellooligosaccharides + dithiothreitol disulfide + H2O (product: minor activity on glucomannan); Gloeophyllum trabeum [Kojima 2016]
- glucomannan + xylan + ascorbic acid + O2 -> ? + dehydroascorbate + H2O; Panus similis [Simmons 2017]
- konjac glucomannan + ascorbate + O2 -> cellooligosaccharides + dehydroascorbate + H2O (product: products are aldonic acids and gem-diols); Podospora anserina, Podospora anserina DSM 980 [Fanuel 2017]
- lichenan + ascorbate + O2 -> ? + dehydroascorbate + H2O; Neurospora crassa [Agger 2014]
- lichenan + ascorbate + O2 -> ? + dehydroascorbate + H2O (product: most abundant products show a degree of polymerization of 2-4); Podospora anserina, Podospora anserina DSM 980 [Fanuel 2017]
- low molecular lignin + ascorbate + O2 -> ? + dehydroascorbate + H2O; Neurospora crassa [Borisova 2015]
- mixed-linkage glucan + ascorbate + O2 -> ? + dehydroascorbate + H2O; Achaetomiella virescens [Simmons 2017]
- phosphoric acid swollen cellulose + ascorbate + O2 -> cellooligosaccharides + dehydroascorbate + H2O; Gloeophyllum trabeum, Gloeophyllum trabeum NBRC 6430 [Kojima 2016]
- phosphoric acid swollen cellulose + ascorbic acid + O2 -> ? + dehydroascorbic acid + H2O; Fusarium graminearum [Nekiunaite 2016]
- phosphoric acid swollen cellulose + catechin + O2 -> cello-oligosaccharides + ? + H2O (product: products display a degree of polymerization of DP2 and DP3); Neurospora crassa, Neurospora crassa DSM 1257 [Isaksen 2014]
- polymeric xyloglucan + acceptor + O2 -> ? + reduced acceptor + H2O; Neurospora crassa, Neurospora crassa DSM 1257 [Courtade 2016b]
- reduced xyloglucan oligosaccharide + ascorbic acid + O2 -> xyloglucan oligosaccharides + dehydroascorbic acid + H2O (pure xyloglucan oligosaccharide with DP14); Fusarium graminearum [Nekiunaite 2016]
- steam-exploded spruce + ascorbate + O2 -> oligosaccharides + dehydroascorbate + H2O (product: products display a degree of polymerization of DP2 and DP3); Neurospora crassa [Isaksen 2014]
- tamarind xyloglucan + 2 cysteine + O2 -> ? + cystine + H2O; Phanerodontia chrysosporium, Aspergillus fumigatus, Aspergillus oryzae, Schizophyllum commune, Armillaria gallica, Bjerkandera adusta, Phanerochaete carnosa, Panus similis [Frandsen 2021]
- tamarind xyloglucan + ascorbate + O2 -> xylooligosaccharides + dehydroascorbate + H2O (product: products are mostly oligosaccharides having degrees of polymerization of 6 and 7); Podospora anserina [Fanuel 2017]
- tamarind xyloglucan + ascorbic acid + O2 -> ? + dehydroascorbic acid + H2O; Fusarium graminearum [Nekiunaite 2016]
- thio-linked cello-oligosaccharides + ascorbate + O2 -> ? + dehydroascorbate + H2O (with a degree of polymerization of 25); Neurospora crassa [Borisova 2015]
- thio-linked xylopentaose + ascorbate + O2 -> ? + dehydroascorbate + H2O; Neurospora crassa [Borisova 2015]
- XXXGXXXG + ascorbate + O2 -> ? + dehydroascorbate + H2O (branched substrate, G represents an unbranched beta-(1->4)-linked glucosyl residue and X represents beta-(1->4)-linked Glc bearing an alpha-(1->6)-linked xylosyl branch; product: cleavage generates a gem-diol at the non-reducing end); Podospora anserina [Fanuel 2017]
- xylan + ascorbic acid + O2 -> ? + dehydroascorbate + H2O; Panus similis [Simmons 2017]
- xyloglucan + ascorbate + O2 -> ? + dehydroascorbate + H2O; Achaetomiella virescens [Simmons 2017]
- xyloglucan + ascorbate + O2 -> ? + dehydroascorbate + H2O (product: releases a broad range of xyloglucan oligosaccharides, cleaving occurs at any position along the beta-glucan backbone of xyloglucan, regardless of substitutions. Dominating products contain a four-glucan backbone (XXXG fragments with various degrees of galactosylation), plus C-1-oxidized and C-4-oxidized cellooligosaccharides); Gloeophyllum trabeum, Gloeophyllum trabeum NBRC 6430 [Kojima 2016]
- xyloglucan + ascorbate + O2 -> ? + dehydroascorbate + H2O (product: two major oxidized products corresponding to the keto-form of single oxidized species, the most probable product configurations being GoxXXL and GoxXLL); Neurospora crassa [Agger 2014]
- xyloglucan + dithiothreitol + O2 -> xyloglucan oligosaccharides + dithiothreitol disulfide + H2O (enzyme acts preferentially on free xyloglucan with release of a broad range of xyloglucan oligosaccharides); Gloeophyllum trabeum [Kojima 2016]
- xyloglucan 14-mer + acceptor + O2 -> ? + reduced acceptor + H2O; Neurospora crassa, Neurospora crassa DSM 1257 [Courtade 2016b]
- xyloglucan 14-mer + ascorbate + O2 -> ? + dehydroascorbate + H2O (product: LPMO9C cuts at the nonreducing end of the intermediate G-unit of a reduced 14-mer derived from tamarind xyloglucan mainly containing XXXGXXXGOH and produces GoxXXXGOH); Neurospora crassa [Agger 2014]
- xylogluco-oligosaccharides + ascorbate + O2 -> ? + dehydroascorbate + H2O; Neurospora crassa [Borisova 2015]
- xylooligosaccharide + pyrogallol + O2 -> ? + H2O; Panus similis [Simmons 2017]

Cofactors:
- in the absence of electron donor, such as ascorbic acid, no reaction is detected; Fusarium graminearum [Nekiunaite 2016]

Metals and ions:
- Cu2+ (the Cu+ center environment is altered upon substrate binding. The oxidative regioselectivity of LPMO9 enzymes (C1, C4, or both) correlates with distinct structural features of the copper coordination sphere. In strictly C1-oxidizing LPMO9s, access to the solvent-facing axial coordination position is restricted by a conserved tyrosine residue, whereas access to this same position seems unrestricted in C4-oxidizing LPMO9s); Neurospora crassa [Borisova 2015]
- Cu2+ (the copper ion alone hardly contributes to affinity, but substrate binding is enhanced for metal-loaded enzymes that are supplied with cyanide); Neurospora crassa [Courtade 2016b]
- Zn2+ (Zn2+-shows slightly weaker binding compared with Cu2+); Neurospora crassa [Courtade 2016b]

Activators (+):
- cyanide (substrate binding is enhanced for metal-loaded enzymes that are supplied with cyanide); Neurospora crassa [Courtade 2016b]

Inhibitors (-):
- hemicellulose coating has an inhibitory effect on cellulolytic LPMO activity; Gloeophyllum trabeum [Kojima 2016]

Function:
- physiological function (enzyme acts in synergy with cellobiose dehydrogenase. The cytochrome domain of cellobiose dehydrogenase interacts with the copper site of the LPMO and substrate binding precludes interaction with cellobiose dehydrogenase); Neurospora crassa [Courtade 2016b]

Post-translational modification:
- glycoprotein (treatment with EndoH leads to a decrease in molecular mass from 60 kDA to 57 kDa); Gloeophyllum trabeum [Kojima 2016]
- glycoprotein (treatment with EndoH leads to a decrease in molecular mass from 60000 Da to 57000 Da); Gloeophyllum trabeum [Kojima 2016]

Subunits:
- x * 25100, calculated; Gloeophyllum trabeum [Kojima 2016]
- x * 25800, calculated; Gloeophyllum trabeum [Kojima 2016]
- x * 33100, calculated; Gloeophyllum trabeum [Kojima 2016]
- x * 36000, splicing variant Lpmo9A-2, calculated; Gloeophyllum trabeum [Kojima 2016]
- x * 60000, SDS-PAGE, x * 36000, calculated; Gloeophyllum trabeum [Kojima 2016]

Molecular weight:
- 25100 Da; Gloeophyllum trabeum [Kojima 2016]
- 25800 Da; Gloeophyllum trabeum [Kojima 2016]
- 33100 Da (x * 33100, calculated); Gloeophyllum trabeum [Kojima 2016]
- 36000 Da; Gloeophyllum trabeum [Kojima 2016]
- 60000 Da; Gloeophyllum trabeum [Kojima 2016]
- 60000 Da (gel filtration); Gloeophyllum trabeum [Kojima 2016]

pI:
- 4.6 (calculated); Gloeophyllum trabeum [Kojima 2016]
- 4.6 (splicing variant Lpmo9A-2, calculated); Gloeophyllum trabeum [Kojima 2016]
- 4.7 (calculated); Gloeophyllum trabeum [Kojima 2016]
- 4.9 (calculated); Gloeophyllum trabeum [Kojima 2016]
- 5.8 (calculated); Gloeophyllum trabeum [Kojima 2016]

Crystal structure:
- 1H, 13C, and 15N chemical shift assignments of the apo-form of the catalytic doman; Neurospora crassa [Courtade 2016a]
- crystals grown in presence of Zn2+ and of Cu2+. Structure of the catalytic domain reveals an extended, highly polar substrate-binding surface well suited to interact with a variety of sugar substrates. Binding affinities are in the low micromolar range for polymeric substrates due in part to the presence of a carbohydrate-binding module; Neurospora crassa [Borisova 2015]
- docking studies with cellulose hexamer. The surface patch surrounding the copper site appears to be a preferred interaction surface. Residue Tyr204 appears not to be involved in binding of this substrate; Neurospora crassa [Courtade 2016b]
- structure of AA9A bound to cellulosic and non-cellulosic oligosaccharides; Achaetomiella virescens, Panus similis [Simmons 2017]

Cloning:
- expression in Aspergillus oryzae; Achaetomiella virescens [Simmons 2017]
- expression in Escherichia coli; Armillaria gallica, Aspergillus fumigatus, Aspergillus oryzae, Bjerkandera adusta, Panus similis, Phanerochaete carnosa, Phanerodontia chrysosporium, Schizophyllum commune [Frandsen 2021]
- expression in Pichia pastoris; Neurospora crassa, Podospora anserina [Courtade 2016a, Fanuel 2017, Agger 2014]
- expression of splice variant LPMO9A-2 in Pichia pastoris; Gloeophyllum trabeum [Kojima 2016]
- expression of splice variant LpmoA-2 in Pichia pastoris; Gloeophyllum trabeum [Kojima 2016]

Enzyme: EC 1.14.99.B10: lytic xyloglucan monooxygenase.
Class: Oxidoreductases > Acting on paired donors, with incorporation or reduction of molecular oxygen > Miscellaneous
Synonyms: AA9A, endoglucanase II, FG02202.1, gh61-3, GH61–3, LPMO9A, LPMO9C, LPMO9D, Lpmo9H, NCU02916, PODANS_4_1020
Protein:
- Achaetomiella virescens, Armillaria gallica, Bjerkandera adusta, Phanerochaete carnosa, Phanerodontia chrysosporium, Schizophyllum commune [Simmons 2017, Frandsen 2021]
- AA9A (Q2US83) (cf. EC 3.2.1.4, EC 1.14.99.56); Aspergillus oryzae, Aspergillus oryzae ATCC 42149 [Frandsen 2021]
- AA9C (Q4WBU0) (cf. EC 3.2.1.4, EC 1.14.99.56); Aspergillus fumigatus, Aspergillus fumigatus ATCC MYA-4609 [Frandsen 2021]
- gh61-3 (Q7SHI8); Neurospora crassa, Neurospora crassa DSM 1257 [Borisova 2015, Courtade 2016a, Isaksen 2014, Agger 2014, Courtade 2016b]
- LPMO9A (A0A0S2GKZ1); Panus similis [Simmons 2017]
- LPMO9A (I1REU9); Fusarium graminearum, Fusarium graminearum ATCC MYA-4620 [Nekiunaite 2016]
- LPMO9B (A0A5S8WF95) (cf. EC 3.2.1.4, 1.14.99.56); Panus similis [Frandsen 2021]
- LPMO9C (A0A1C9ZMC3), LPMO9A (A0A1C9ZMC5), LPMO9A (A0A1C9ZP88), A0A1C9ZUN9 (LPMO9C (A0A1C9ZMC3): isoform LPMO9C; LPMO9A (A0A1C9ZMC5): splice variant LPMO9A-2, which contains a C-terminal domain comprising approximately 55 residues without a predicted function; LPMO9A (A0A1C9ZP88): splice variant LPMO9A-1; A0A1C9ZUN9: isoform LPMO9D); Gloeophyllum trabeum, Gloeophyllum trabeum NBRC 6430 [Kojima 2016]
- LPMO9H (B2ADG1); Podospora anserina, Podospora anserina DSM 980 [Fanuel 2017]
Names used:
- AA9A; Achaetomiella virescens, Panus similis [Simmons 2017]
- EglD; Aspergillus fumigatus [Frandsen 2021]
- endoglucanase II; Neurospora crassa [Courtade 2016a]
- FG02202.1; Fusarium graminearum [Nekiunaite 2016]
- gh61-3; Neurospora crassa [Courtade 2016a]
- GH613; Neurospora crassa [Isaksen 2014]
- LPMO9A; Fusarium graminearum [Nekiunaite 2016]
- LPMO9C; Neurospora crassa [Borisova 2015, Courtade 2016a, Isaksen 2014, Agger 2014]
- LPMO9D; Gloeophyllum trabeum [Kojima 2016]
- Lpmo9H; Podospora anserina [Fanuel 2017]
- NCU02916; Neurospora crassa [Isaksen 2014]
- PODANS_4_1020; Podospora anserina [Fanuel 2017]

References:
[Borisova 2015] Borisova, A.S.; Isaksen, T.; Dimarogona, M.; Kognole; A.A.; Mathiesen, G.; Varnai, A.; Rohr, A.K.; Payne, C.M.; Sorlie, M.; Sandgren, M.; Eijsink, V.G. Structural and functional characterization of a lytic polysaccharide monooxygenase with broad substrate specificity (2015), J. Biol. Chem., 290, 22955-22969.
[Kojima 2016] Kojima, Y.; Várnai, A.; Ishida, T.; Sunagawa, N.; Petrovic, D.M.; Igarashi, K., Jellison, J.; Goodell, B.; Alfredsen, G.; Westereng, B.; Eijsink, V.G.; Yoshida, M. A lytic polysaccharide monooxygenase with broad xyloglucan specificity from the brown-rot fungus Gloeophyllum trabeum and its action on cellulose-xyloglucan complexes (2016), Appl. Environ. Microbiol., 82, 6557-6572.
[Courtade 2016a] Courtade, G.; Wimmer, R.; Dimarogona, M.; Sandgren, M.; Eijsink, V.; Aachmann, F. Backbone and side-chain 1H, 13C, and 15N chemical shift assignments for the apo-form of the lytic polysaccharide monooxygenase NcLPMO9C (2016), Biomol. NMR Assign., 10, 277-280.
[Fanuel 2017] Fanuel, M.; Garajova, S.; Ropartz, D.; McGregor, N.; Brumer, H.; Rogniaux, H.; Berrin, J.G. The Podospora anserina lytic polysaccharide monooxygenase PaLPMO9H catalyzes oxidative cleavage of diverse plant cell wall matrix glycans (2017), Biotechnol. Biofuels, 10, 63.
[Isaksen 2014] Isaksen, T.; Westereng, B.; Aachmann, F.L.; Agger, J.W.; Kracher, D.; Kittl, R.; Ludwig, R.; Haltrich, D.; Eijsink, V.G.; Horn, S.J. A C4-oxidizing lytic polysaccharide monooxygenase cleaving both cellulose and cello-oligosaccharides (2014), J. Biol. Chem., 289, 2632-2642.
[Agger 2014] Agger, J.W.; Isaksen, T.; Várnai, A.; Vidal-Melgosa, S.; Willats, W.G.T.; Ludwig, R.; Horn, S.J.; Eijsink, V.G.H.; Westereng, B. Discovery of LPMO activity on hemicelluloses shows the importance of oxidative processes in plant cell wall degradation (2014), Proc. Natl. Acad. Sci. USA, 111, 6287-6292.
[Courtade 2016b] Courtade, G.; Wimmer, R.; R?hr, A.K.; Preims, M.; Felice, A.K.; Dimarogona, M.; Vaaje-Kolstad, G.; Sorlie, M.; Sandgren, M.; Ludwig, R.; Eijsink, V.G.; Aachmann, F.L. Interactions of a fungal lytic polysaccharide monooxygenase with beta-glucan substrates and cellobiose dehydrogenase (2016), Proc. Natl. Acad. Sci. USA, 113, 5922-5927.
[Nekiunaite 2016] Nekiunaite, L.; Petrovic, D.M.; Westereng, B.; Vaaje-Kolstad, G.; Hachem, M.A.; Varnai, A.; Eijsink, V.G. FgLPMO9A from Fusarium graminearum cleaves xyloglucan independently of the backbone substitution pattern (2016), FEBS Lett., 590, 3346-3356 .
[Simmons 2017] Simmons, T.J.; Frandsen, K.E.H.; Ciano, L.; Tryfona, T.; Lenfant, N.; Poulsen, J.C.; Wilson, L.F.L.; Tandrup, T.; Tovborg, M.; Schnorr, K.; Johansen, K.S.; Henrissat, B.; Walton, P.H.; Lo Leggio, L.; Dupree, P. Structural and electronic determinants of lytic polysaccharide monooxygenase reactivity on polysaccharide substrates (2017), Nat. Commun., 8, 1064 .
[Frandsen 2021] Frandsen, K.; Haon, M.; Grisel, S.; Henrissat, B.; Leggio, L.; Berrin, J. Identification of the molecular determinants driving the substrate specificity of fungal lytic polysaccharide monooxygenases (LPMOs) (2021), J. Biol. Chem., 296, 100086.